Dobutamine
Homo sapiens, Comparative Toxicogenomics Database, MeSH D004280

Dobutamine results in decreased expression of mRNA:
- IL1B, PTGS2, TNFAIP6 (PMID 32816093)

Dobutamine results in decreased activity of protein:
- ABCB11 (PMID 28437613)
- KCNH2 (PMID 24052561)

Dobutamine results in increased expression of mRNA:
- CXCL8 (PMID 32816093)
- REN (PMID 9203624)

Dobutamine results in increased expression of protein:
- F3, IL6 (PMID 16286589)

Dobutamine results in increased activity of protein:
- NR1H4 (PMID 22414727)
- REN (PMID 9209250)

Dobutamine results in decreased secretion of protein:
- LEP (PMID 11022189)

Dobutamine results in increased secretion of protein:
- REN (PMID 9203624)

Interactions in context:
- Dobutamine binds to and results in increased activity of ADRA2A protein (PMID 16024912)
- ADRB1 gene affects the susceptibility to Dobutamine (PMID 21311897)
- ADRB1 gene polymorphism affects the susceptibility to Dobutamine (PMID 15564877)
- ADRB1 gene polymorphism affects the susceptibility to [Dobutamine co-treated with Metoprolol] (PMID 20821015)
- ADRB1 protein polymorphism affects the susceptibility to Dobutamine (PMID 14502278)
- AG 1879 inhibits the reaction [Dobutamine promotes the reaction [[ADRB1 protein co-treated with EGFR protein] results in increased phosphorylation of MAPK1 protein]] (PMID 18787115)
- AG 1879 inhibits the reaction [Dobutamine promotes the reaction [[ADRB1 protein co-treated with EGFR protein] results in increased phosphorylation of MAPK3 protein]] (PMID 18787115)
- AG 1879 inhibits the reaction [Dobutamine promotes the reaction [ADRB1 protein results in increased phosphorylation of EGFR protein]] (PMID 18787115)
- ARRB1 protein promotes the reaction [Dobutamine promotes the reaction [[ADRB1 protein co-treated with EGFR protein] results in increased phosphorylation of MAPK1 protein]] (PMID 18787115)
- ARRB1 protein promotes the reaction [Dobutamine promotes the reaction [[ADRB1 protein co-treated with EGFR protein] results in increased phosphorylation of MAPK3 protein]] (PMID 18787115)
- ARRB2 protein promotes the reaction [Dobutamine promotes the reaction [[ADRB1 protein co-treated with EGFR protein] results in increased phosphorylation of MAPK1 protein]] (PMID 18787115)
- ARRB2 protein promotes the reaction [Dobutamine promotes the reaction [[ADRB1 protein co-treated with EGFR protein] results in increased phosphorylation of MAPK3 protein]] (PMID 18787115)
- Dobutamine binds to and results in increased activity of ADRB1 protein (PMID 11753577, 16024912)
- Dobutamine inhibits the reaction [Iodocyanopindolol binds to ADRB1 protein] (PMID 8096834)
- Dobutamine promotes the reaction [[ADRB1 protein co-treated with EGFR protein] results in increased phosphorylation of MAPK1 protein] (PMID 18787115)
- Dobutamine promotes the reaction [[ADRB1 protein co-treated with EGFR protein] results in increased phosphorylation of MAPK3 protein] (PMID 18787115)
- Dobutamine promotes the reaction [ADRB1 protein results in increased phosphorylation of and results in increased uptake of EGFR protein] (PMID 18787115)
- HBEGF protein inhibits the reaction [Dobutamine promotes the reaction [[ADRB1 protein co-treated with EGFR protein] results in increased phosphorylation of MAPK1 protein]] (PMID 18787115)
- HBEGF protein inhibits the reaction [Dobutamine promotes the reaction [[ADRB1 protein co-treated with EGFR protein] results in increased phosphorylation of MAPK3 protein]] (PMID 18787115)
- HBEGF protein promotes the reaction [Dobutamine promotes the reaction [ADRB1 protein results in increased phosphorylation of EGFR protein]] (PMID 18787115)
- N-(2(R)-2-(hydroxamidocarbonylmethyl)-4-methylpentanoyl)-L-tryptophan methylamide inhibits the reaction [Dobutamine promotes the reaction [[ADRB1 protein co-treated with EGFR protein] results in increased phosphorylation of MAPK1 protein]] (PMID 18787115)
- N-(2(R)-2-(hydroxamidocarbonylmethyl)-4-methylpentanoyl)-L-tryptophan methylamide inhibits the reaction [Dobutamine promotes the reaction [[ADRB1 protein co-treated with EGFR protein] results in increased phosphorylation of MAPK3 protein]] (PMID 18787115)
- N-(2(R)-2-(hydroxamidocarbonylmethyl)-4-methylpentanoyl)-L-tryptophan methylamide inhibits the reaction [Dobutamine promotes the reaction [ADRB1 protein results in increased phosphorylation of EGFR protein]] (PMID 18787115)
- Propranolol inhibits the reaction [Dobutamine promotes the reaction [ADRB1 protein results in increased phosphorylation of EGFR protein]] (PMID 18787115)
- Propranolol inhibits the reaction [Dobutamine promotes the reaction [ADRB1 protein results in increased uptake of EGFR protein]] (PMID 18787115)
- RTKI cpd inhibits the reaction [Dobutamine promotes the reaction [[ADRB1 protein co-treated with EGFR protein] results in increased phosphorylation of MAPK1 protein]] (PMID 18787115)
- RTKI cpd inhibits the reaction [Dobutamine promotes the reaction [[ADRB1 protein co-treated with EGFR protein] results in increased phosphorylation of MAPK3 protein]] (PMID 18787115)
- RTKI cpd inhibits the reaction [Dobutamine promotes the reaction [ADRB1 protein results in increased phosphorylation of EGFR protein]] (PMID 18787115)
- ADRB2 gene polymorphism affects the susceptibility to Dobutamine (PMID 17094270)
- AKT1 protein affects the susceptibility to Dobutamine (PMID 16094411)
- Dobutamine inhibits the reaction [Lipopolysaccharides results in increased expression of CCL2 mRNA] (PMID 12818967)
- Dobutamine inhibits the reaction [Lipopolysaccharides results in increased expression of CCL2 protein] (PMID 12818967)
- Dobutamine inhibits the reaction [Lipopolysaccharides results in increased expression of CCL3 protein] (PMID 12818968)
- COMT protein results in increased methylation of Dobutamine (PMID 11160877)
- Dobutamine inhibits the reaction [Lipopolysaccharides results in increased expression of CXCL8 protein] (PMID 12818968)
- Dobutamine inhibits the reaction [Tetradecanoylphorbol Acetate results in increased expression of CXCL8 protein] (PMID 15502056)
- Dobutamine binds to and results in increased activity of ESR1 protein (PMID 24928891)
- FGF2 protein affects the susceptibility to Dobutamine (PMID 14583313)
- GNAS gene SNP results in increased susceptibility to Dobutamine (PMID 19542315)
- Dobutamine inhibits the reaction [Tetradecanoylphorbol Acetate results in increased expression of IL10 protein] (PMID 15502056)
- KLK1 protein affects the susceptibility to Dobutamine (PMID 12411458)
- Dobutamine inhibits the reaction [Tetradecanoylphorbol Acetate results in increased degradation of NFKBIA protein] (PMID 15502056)
- NOS2 protein affects the susceptibility to Dobutamine (PMID 9396439)
- PLN protein affects the susceptibility to Dobutamine (PMID 14991071)
- Cycloheximide inhibits the reaction [Dobutamine results in increased secretion of REN protein] (PMID 9203624)
- Dactinomycin inhibits the reaction [Dobutamine results in increased secretion of REN protein] (PMID 9203624)
- Dobutamine promotes the reaction [TAC1 protein binds to and results in increased activity of TACR1 protein] (PMID 8994422)
- USF1 gene polymorphism promotes the reaction [Dobutamine results in increased metabolism of Lipids] (PMID 15985485)
- USF1 protein affects the reaction [Dobutamine results in increased metabolism of Lipids] (PMID 15985485)
- VEGFA protein affects the susceptibility to Dobutamine (PMID 14583313)

Effects on cell and tissue processes:
- Dobutamine results in increased apoptotic process, in Blood, Lymphocytes, Cells, Cultured (PMID 10987355)
- Propranolol inhibits the reaction [Dobutamine results in increased apoptotic process], in Blood, Lymphocytes, Cells, Cultured (PMID 10987355)
- Dobutamine results in increased cardiac muscle cell contraction, in Induced Pluripotent Stem Cells, Myocytes, Cardiac (PMID 25538221)
- ADRB1 affects the reaction [Dobutamine results in increased cardiac muscle contraction], in Heart (PMID 16325050)
- Dobutamine affects cardiac muscle contraction, in Heart (PMID 9529281)
- Dobutamine results in increased cardiac muscle contraction, in Heart (PMID 16325050)
- Dobutamine inhibits the reaction [CCL3 protein results in increased cell chemotaxis], in Macrophages, Cell Line (PMID 12818968)
- Dobutamine inhibits the reaction [Lipopolysaccharides results in increased cell chemotaxis], in Monocytes, Cell Line (PMID 12818967)
- Dobutamine affects oxygen transport, in Cardiovascular System (PMID 8857434)
- Dobutamine results in increased positive regulation of blood circulation, in Cardiovascular System (PMID 8662043, 8857434)
- Dobutamine results in increased positive regulation of heart rate, in Heart (PMID 6861438)
- Dobutamine results in increased positive regulation of urine volume, in Urine (PMID 6147116)
- [Norepinephrine co-treated with Dobutamine] results in increased positive regulation of urine volume, in Urine (PMID 21037469)
- Dobutamine affects regulation of blood circulation, in Heart (PMID 6711433)
- Dobutamine affects regulation of blood circulation, in Cardiovascular System (PMID 10598598)
- ADRB1 affects the reaction [Dobutamine results in increased regulation of blood pressure], in Cardiovascular System (PMID 16325050)
- Amrinone promotes the reaction [Dobutamine results in decreased regulation of blood pressure], in Cardiovascular System (PMID 3308346)
- [Carvedilol co-treated with Dobutamine] results in increased regulation of blood pressure, in Cardiovascular System (PMID 12748215)
- Dobutamine affects regulation of blood pressure, in Cardiovascular System (PMID 10551583, 12972869, 2747604)
- [Dobutamine co-treated with Carvedilol] results in increased regulation of blood pressure, in Cardiovascular System (PMID 11744130, 18786088)
- [Dobutamine co-treated with Dopamine] results in decreased regulation of blood pressure, in Cardiovascular System (PMID 9175527)
- Dobutamine promotes the reaction [Mesoridazine results in decreased regulation of blood pressure], in Cardiovascular System (PMID 3824877)
- Dobutamine results in decreased regulation of blood pressure, in Cardiovascular System (PMID 3308346)
- Dobutamine results in increased regulation of blood pressure, in Cardiovascular System (PMID 10725284, 14607447, 15502456)
- Isosorbide Dinitrate inhibits the reaction [Dobutamine results in increased regulation of blood pressure], in Cardiovascular System (PMID 2413305)
- Dobutamine affects regulation of cardiac muscle cell contraction, in Pluripotent Stem Cells, Myocytes, Cardiac (PMID 25237062)
- Dobutamine affects regulation of heart contraction, in Heart (PMID 10737555, 9183605)
- Dobutamine affects regulation of heart contraction, in Cardiovascular System (PMID 15923316)
- [Dobutamine co-treated with Atropine] affects regulation of heart contraction, in Heart (PMID 11032693)
- Dobutamine results in increased regulation of heart contraction, in Cardiovascular System (PMID 15189931)
- ADRB1 affects the reaction [Dobutamine results in increased regulation of heart rate], in Heart (PMID 16325050)
- Amrinone promotes the reaction [Dobutamine results in increased regulation of heart rate], in Heart (PMID 3308346)
- Dobutamine affects regulation of heart rate, in Heart (PMID 12972869, 9036761)
- [Dobutamine co-treated with Carvedilol] results in increased regulation of heart rate, in Heart (PMID 11744130, 18786088)
- [Dobutamine co-treated with Dopamine] results in increased regulation of heart rate, in Heart (PMID 9175527)
- Dobutamine promotes the reaction [Amrinone results in increased regulation of heart rate], in Heart (PMID 3731427)
- Dobutamine results in increased regulation of heart rate, in Heart (PMID 10551583, 10725284, 11465229)
- Dobutamine results in increased regulation of heart rate, in Cardiovascular System (PMID 2671957)
- [Metoprolol co-treated with Dobutamine] results in increased regulation of heart rate, in Heart (PMID 12748215)
- [Norepinephrine co-treated with Dobutamine] results in decreased regulation of heart rate, in Heart (PMID 21037469)
- Dobutamine affects regulation of intracellular estrogen receptor signaling pathway (PMID 24928891)
- Dobutamine affects regulation of oxygen metabolic process (PMID 10598598)
- Dobutamine affects regulation of relaxation of cardiac muscle, in Heart Ventricles (PMID 8662043)
- Dobutamine results in increased vasoconstriction, in Blood Vessels (PMID 8669598)
- Dobutamine results in increased vasodilation, in Blood Vessels (PMID 2147834)
- Dobutamine results in increased vasodilation, in Heart, Arteries (PMID 14607445)
- Dobutamine results in increased vasodilation, in Thoracic Arteries (PMID 7900930)
